Drug: Histamine dihydrochloride and human normal immunoglobulin
KEGG drug D08806
Also called: Histaglobin (TN)

Properties:
Component: Histamine dihydrochloride, Human normal immunoglobulin

Efficacy:
Antiallergic, Eosinophil infiltration inhibitor

Class:
Dermatological agent
DG03243  Atopic dermatitis agent

Classification:
Therapeutic category of drugs in Japan > 6  Agents against pathologic organisms and parasites > 63  Biological preparations > 639  Miscellaneous > 6399  Others
Drug groups > Dermatological agent > DG03243  Atopic dermatitis agent

Comment:
Therapeutic category: 6399
Product: D08806<JP>

Cross-references:
PubChem: 96025489
